L-arginine degradation via ADI pathway in Streptomyces coelicolor (strain ATCC BAA-471 / A3(2) / M145)

Class: Amino-acid degradation

Sub-pathway: carbamoyl phosphate from L-arginine
Step 1 of 2: Arginine deiminase, gene arcA (SCO0613), UniProt Q9RJN1, EC 3.5.3.6
  L-arginine + H2O = L-citrulline + NH4(+) [RHEA:19597]
  Location: Cytoplasm
